Regulator: TDRD12 (tudor domain containing 12)
Species: Homo sapiens
Database: CollecTRI2
Regulator class: candidate transcription cofactor
Content: signed links from curated resources and from text mining of abstracts (ExTRI2); counts in brackets are statements of an increase or a decrease

Activated targets (1):
- PIWIL4 (piwi like RNA-mediated gene silencing 4): ExTRI2 (2 up, 0 down); PMID 30257204
